A compound

Properties
  Formula: C24H24O
  Exact mass: 328.1827
  Mol weight: 328.4468

The compound described above: 4-(3,5-Diphenylcyclohexyl)phenol
KEGG compound C14276

Cross-references
  CAS: 33330-65-3
  PubChem: 17395276
  ChEBI: 34379
  NIKKAJI: J2.788.245E
